RHEA:69216: (omega-1)-methyl-(3R)-hydroxy-fatty acyl-CoA + NADP(+) = (omega-1)-methyl-3-oxo-fatty acyl-CoA + NADPH + H(+)

Left side:
- (omega-1)-methyl-(3R)-hydroxy-fatty acyl-CoA [(ω−1)-methyl-(3R)-hydroxy-fatty acyl-CoA(4−)]: CHEBI:183087; formula C28H44N7O18P3SR, charge -4; SMILES CC(C)*C[C@@H](O)CC(=O)SCCNC(=O)CCNC(=O)[C@H](O)C(C)(C)COP(=O)([O-])OP(=O)([O-])OC[C@H]1O[C@@H](n2cnc3c(N)ncnc32)[C@H](O)[C@@H]1OP(=O)([O-])[O-]
- NADP(+) [NADP(3−)]: CHEBI:58349; formula C21H25N7O17P3, charge -3; SMILES NC(=O)c1ccc[n+]([C@@H]2O[C@H](COP(=O)([O-])OP(=O)([O-])OC[C@H]3O[C@@H](n4cnc5c(N)ncnc54)[C@H](OP(=O)([O-])[O-])[C@@H]3O)[C@@H](O)[C@H]2O)c1
Right side:
- (omega-1)-methyl-3-oxo-fatty acyl-CoA [(ω−1)-methyl-3-oxo-fatty acyl-CoA(4−)]: CHEBI:183086; formula C28H42N7O18P3SR, charge -4; SMILES CC(C)*CC(=O)CC(=O)SCCNC(=O)CCNC(=O)[C@H](O)C(C)(C)COP(=O)([O-])OP(=O)([O-])OC[C@H]1O[C@@H](n2cnc3c(N)ncnc32)[C@H](O)[C@@H]1OP(=O)([O-])[O-]
- NADPH [NADPH(4−)]: CHEBI:57783; formula C21H26N7O17P3, charge -4; SMILES NC(=O)C1=CN([C@@H]2O[C@H](COP(=O)([O-])OP(=O)([O-])OC[C@H]3O[C@@H](n4cnc5c(N)ncnc54)[C@H](OP(=O)([O-])[O-])[C@@H]3O)[C@@H](O)[C@H]2O)C=CC1
- H(+) [hydron]: CHEBI:15378; formula H, charge 1; SMILES [H+]
Reaction SMILES (left to right): CC(C)*C[C@@H](O)CC(=O)SCCNC(=O)CCNC(=O)[C@H](O)C(C)(C)COP(=O)([O-])OP(=O)([O-])OC[C@H]1O[C@@H](N2C=NC3=C2N=CN=C3N)[C@H](O)[C@@H]1OP(=O)([O-])[O-].NC(=O)C1=CC=C[N+]([C@@H]2O[C@H](COP(=O)([O-])OP(=O)([O-])OC[C@H]3O[C@@H](N4C=NC5=C4N=CN=C5N)[C@H](OP(=O)([O-])[O-])[C@@H]3O)[C@@H](O)[C@H]2O)=C1>>CC(C)*CC(=O)CC(=O)SCCNC(=O)CCNC(=O)[C@H](O)C(C)(C)COP(=O)([O-])OP(=O)([O-])OC[C@H]1O[C@@H](N2C=NC3=C2N=CN=C3N)[C@H](O)[C@@H]1OP(=O)([O-])[O-].NC(=O)C1=CN([C@@H]2O[C@H](COP(=O)([O-])OP(=O)([O-])OC[C@H]3O[C@@H](N4C=NC5=C4N=CN=C5N)[C@H](OP(=O)([O-])[O-])[C@@H]3O)[C@@H](O)[C@H]2O)C=CC1.[H+]
Status: approved, chemically balanced.

Enzymes curated in Swiss-Prot (1 proteins, 1 organisms):
- Caenorhabditis elegans: let-767, Very-long-chain 3-oxooacyl-coA reductase let-767 (Q09517; physiological direction right-to-left; experimental; PMID:18390550)

Literature: PMID:18390550
